Cell type: Vascular subtype, shoot
Species: Solanum lycopersicum
Database: GreenCells
Tissue: shoot

Markers from single-cell data (mRNA) (508):
- gene:Solyc01g067295.1
- gene:Solyc04g007825.2
- gene:Solyc03g111815.1
- gene:Solyc04g007010.3
- gene:Solyc10g007870.3
- gene:Solyc07g008710.3
- gene:Solyc01g006540.4
- gene:Solyc06g059930.4
- gene:Solyc03g020040.3
- gene:Solyc10g048030.2
- gene:Solyc06g064510.2
- gene:Solyc08g005670.2
- gene:Solyc04g007820.3
- gene:Solyc09g092750.3
- gene:Solyc05g013010.3
- gene:Solyc07g049690.3
- gene:Solyc03g098780.2
- gene:Solyc07g056480.3
- gene:Solyc06g064500.3
- gene:Solyc11g013110.2
- gene:Solyc05g053550.3
- gene:Solyc03g096460.4
- gene:Solyc09g092720.3
- gene:Solyc02g071710.3
- gene:Solyc01g006430.3
- gene:Solyc11g069380.2
- gene:Solyc02g077560.3
- gene:Solyc06g054510.4
- gene:Solyc08g074620.3
- gene:Solyc09g082650.4
- gene:Solyc03g096800.4
- gene:Solyc09g092760.2
- gene:Solyc09g006005.1
- gene:Solyc01g007080.3
- gene:Solyc06g066840.3
- gene:Solyc03g005910.3
- gene:Solyc01g094110.3
- gene:Solyc08g080590.3
- gene:Solyc03g114560.2
- gene:Solyc10g074440.2
- gene:Solyc09g084440.2
- gene:Solyc01g088300.3
- gene:Solyc01g068410.4
- gene:Solyc09g090500.3
- gene:Solyc09g072753.1
- gene:Solyc01g094380.2
- gene:Solyc05g046140.3
- gene:Solyc04g010250.3
- gene:Solyc12g006570.2
- gene:Solyc08g005680.4
- gene:Solyc02g080220.3
- gene:Solyc06g059710.3
- gene:Solyc06g076920.3
- gene:Solyc07g043550.3
- gene:Solyc01g087710.2
- gene:Solyc03g020030.3
- gene:Solyc08g014190.4
- gene:Solyc12g006280.3
- gene:Solyc05g053330.3
- gene:Solyc12g100180.2
- gene:Solyc09g098010.3
- gene:Solyc02g082930.3
- gene:Solyc01g094070.3
- gene:Solyc09g092725.1
- gene:Solyc09g059170.3
- gene:Solyc09g005940.4
- gene:Solyc07g054900.2
- gene:Solyc11g065600.2
- gene:Solyc09g084450.3
- gene:Solyc01g097280.2
- gene:Solyc03g122140.3
- gene:Solyc09g072750.2
- gene:Solyc12g042500.2
- gene:Solyc10g079860.2
- gene:Solyc08g074490.4
- gene:Solyc07g016215.1
- gene:Solyc12g056710.3
- gene:Solyc01g081340.4
- gene:Solyc05g046200.3
- gene:Solyc01g091660.3
- gene:Solyc07g054280.1
- gene:Solyc03g025680.3
- gene:Solyc01g008670.4
- gene:Solyc01g005350.4
- gene:Solyc05g006730.4
- gene:Solyc07g005100.4
- gene:Solyc02g090930.3
- gene:Solyc09g082700.2
- gene:Solyc01g088430.4
- gene:Solyc10g087030.1
- gene:Solyc01g097930.3
- gene:Solyc09g098030.4
- gene:Solyc03g045140.4
- gene:Solyc04g074950.3
- gene:Solyc09g075120.3
- gene:Solyc02g067530.4
- gene:Solyc01g104770.4
- gene:Solyc10g011730.3
- gene:Solyc11g007730.2
- gene:Solyc01g105890.3
- gene:Solyc12g014310.2
- gene:Solyc08g005630.3
- gene:Solyc07g043590.3
- gene:Solyc08g023660.3
- gene:Solyc05g012770.3
- gene:Solyc09g091510.3
- gene:Solyc11g064850.2
- gene:Solyc02g065470.1
- gene:Solyc04g056390.3
- gene:Solyc03g113130.3
- gene:Solyc01g150176.1
- gene:Solyc08g068150.4
- gene:Solyc01g005490.3
- gene:Solyc01g009020.4
- gene:Solyc09g075890.3
- gene:Solyc03g007240.3
- gene:Solyc05g010320.4
- gene:Solyc03g115220.4
- gene:Solyc05g052240.3
- gene:Solyc01g009010.3
- gene:Solyc01g109300.3
- gene:Solyc01g106060.3
- gene:Solyc03g033330.3
- gene:Solyc12g088230.3
- gene:Solyc01g097880.4
- gene:Solyc05g010420.2
- gene:Solyc01g028900.3
- gene:Solyc02g084680.3
- gene:Solyc09g010800.5.1
- gene:Solyc09g008200.4
- gene:Solyc09g018510.3
- gene:Solyc11g010850.2
- gene:Solyc02g083390.4
- gene:Solyc04g015100.3
- gene:Solyc11g068430.3
- gene:Solyc02g085350.4
- gene:Solyc04g082200.2
- gene:Solyc05g012070.3
- gene:Solyc03g114340.3
- gene:Solyc10g075100.2
- gene:Solyc01g074030.3
- gene:Solyc02g093880.3
- gene:Solyc06g073460.4
- gene:Solyc01g073690.2
- gene:Solyc10g083760.3
- gene:Solyc04g007120.4
- gene:Solyc05g023995.1
- gene:Solyc11g011920.2
- gene:Solyc09g092270.3
- gene:Solyc08g077880.3
- gene:Solyc05g053310.3
- gene:Solyc08g081910.3
- gene:Solyc10g047650.3
- gene:Solyc07g064160.3
- gene:Solyc02g069920.4
- gene:Solyc03g005260.3
- gene:Solyc05g005480.2
- gene:Solyc09g007770.3
- gene:Solyc09g018010.3
- gene:Solyc06g009380.3
- gene:Solyc01g111760.4
- gene:Solyc06g074980.3
- gene:Solyc05g053300.3
- gene:Solyc12g005860.2
- gene:Solyc07g064130.2
- gene:Solyc09g082690.3
- gene:Solyc03g096820.4
- gene:Solyc01g102660.4
- gene:Solyc03g019760.4
- gene:Solyc10g008110.4
- gene:Solyc07g047800.3
- gene:Solyc04g080080.3
- gene:Solyc04g082630.3
- gene:Solyc08g006110.4
- gene:Solyc08g063080.3
- gene:Solyc01g087530.3
- gene:Solyc03g121180.4
- gene:Solyc09g009020.3
- gene:Solyc01g087120.3
- gene:Solyc09g097770.3
- gene:Solyc07g064150.4
- gene:Solyc08g078390.4
- gene:Solyc02g083860.3
- gene:Solyc11g065930.3
- gene:Solyc10g077040.2
- gene:Solyc06g035970.3
- gene:Solyc04g078070.4
- gene:Solyc03g115980.1
- gene:Solyc09g090140.4
- gene:Solyc03g097070.3
- gene:Solyc12g055800.3
- gene:Solyc01g111510.3
- gene:Solyc03g113800.3
- gene:Solyc05g008450.3
- gene:Solyc07g016200.3
- gene:Solyc10g086400.2
- gene:Solyc05g052140.3
- gene:Solyc04g011500.3
- gene:Solyc07g005940.4
- gene:Solyc07g017220.3
- gene:Solyc06g048600.3
- gene:Solyc05g055250.2
- gene:Solyc12g044600.3
- gene:Solyc01g100970.3
- gene:Solyc10g083720.3
- gene:Solyc07g005390.3
- gene:Solyc06g073280.3
- gene:Solyc01g095530.2
- gene:Solyc01g067660.3
- gene:Solyc01g091730.3
- gene:Solyc08g075890.3
- gene:Solyc11g069090.2
- gene:Solyc08g041870.3
- gene:Solyc12g098850.2
- gene:Solyc03g096840.4
- gene:Solyc09g011010.3
- gene:Solyc02g094470.3
- gene:Solyc09g025270.3
- gene:Solyc02g068450.3
- gene:Solyc05g053830.3
- gene:Solyc03g117020.4
- gene:Solyc10g008980.4
- gene:Solyc03g096730.3
- gene:Solyc05g052600.4
- gene:Solyc04g049330.3
- gene:Solyc12g094620.3
- gene:Solyc01g110440.5.1
- gene:Solyc05g010425.1
- gene:Solyc01g103220.3
- gene:Solyc11g005330.2
- gene:Solyc09g092380.3
- gene:Solyc03g005730.4
- gene:Solyc07g066600.3
- gene:Solyc03g114170.3
- gene:Solyc02g071320.4
- gene:Solyc04g012120.3
- gene:Solyc10g075160.1
- gene:Solyc04g076870.4
- gene:Solyc08g074280.4
- gene:Solyc12g088670.2
- gene:Solyc10g086410.3
- gene:Solyc03g119690.3
- gene:Solyc06g005160.4
- gene:Solyc11g012325.1
- gene:Solyc08g006320.4
- gene:Solyc04g077020.3
- gene:Solyc07g066610.3
- gene:Solyc10g006270.4
- gene:Solyc01g067740.3
- gene:Solyc12g036790.2
- gene:Solyc11g065350.2
- gene:Solyc03g096850.4
- gene:Solyc07g055320.4
- gene:Solyc09g059510.3
- gene:Solyc07g005730.4
- gene:Solyc05g005180.3
- gene:Solyc03g025950.4
- gene:Solyc08g080730.3
- gene:Solyc04g049350.4
- gene:Solyc01g110390.2
- gene:Solyc03g112900.3
- gene:Solyc05g055280.2
- gene:Solyc04g011400.3
- gene:Solyc07g061900.3
- gene:Solyc12g055830.2
- gene:Solyc05g055160.3
- gene:Solyc01g103450.3
- gene:Solyc09g098425.1
- gene:Solyc06g036290.3
- gene:Solyc03g096810.3
- gene:Solyc07g009140.3
- gene:Solyc10g007480.4
- gene:Solyc06g070980.3
- gene:Solyc01g110410.3
- gene:Solyc02g075630.3
- gene:Solyc05g050230.4
- gene:Solyc10g084050.2
- gene:Solyc03g005760.1
- gene:Solyc02g088930.4
- gene:Solyc08g008460.2
- gene:Solyc06g062510.3
- gene:Solyc05g053940.3
- gene:Solyc11g068500.2
- gene:Solyc04g009770.3
- gene:Solyc06g009970.3
- gene:Solyc04g064500.4
- gene:Solyc04g076380.4
- gene:Solyc08g067260.4
- gene:Solyc07g016170.4
- gene:Solyc03g115110.4
- gene:Solyc07g047850.3
- gene:Solyc01g068590.4
- gene:Solyc08g014130.3
- gene:Solyc04g008740.3
- gene:Solyc06g063310.2
- gene:Solyc12g008590.3
- gene:Solyc09g082780.3
- gene:Solyc01g095430.3
- gene:Solyc10g007350.4
- gene:Solyc05g056300.4
- gene:Solyc10g081530.2
- gene:Solyc01g111170.3
- gene:Solyc07g065090.2
- gene:Solyc00g500063.1
- gene:Solyc08g078070.4
- gene:Solyc05g054760.4
- gene:Solyc08g079180.3
- gene:Solyc08g079250.4
- gene:Solyc07g044860.3
- gene:Solyc10g086190.3
- gene:Solyc01g100870.3
- gene:Solyc07g053280.4
- gene:Solyc02g083810.4
- gene:Solyc12g042060.3
- gene:Solyc03g097010.3
- gene:Solyc01g080890.2
- gene:Solyc10g081610.2
- gene:Solyc07g065840.2
- gene:Solyc07g064040.3
- gene:Solyc04g058150.3
- gene:Solyc08g015860.3
- gene:Solyc07g052480.3
- gene:Solyc11g066110.2
- gene:Solyc01g006280.3
- gene:Solyc02g091880.4
- gene:Solyc12g008630.2
- gene:Solyc04g079180.3
- gene:Solyc05g015530.3
- gene:Solyc06g005940.3
- gene:Solyc09g064370.4
- gene:Solyc11g006460.3
- gene:Solyc04g076670.3
- gene:Solyc03g098000.3
- gene:Solyc03g078400.3
- gene:Solyc01g068100.4
- gene:Solyc06g005560.4
- gene:Solyc06g054260.1
- gene:Solyc03g118020.3
- gene:Solyc05g054390.4
- gene:Solyc00g500140.1
- gene:Solyc06g065180.3
- gene:Solyc05g046390.3
- gene:Solyc03g019720.4
- gene:Solyc01g097460.3
- gene:Solyc02g070050.3
- gene:Solyc00g500022.1
- gene:Solyc06g076140.4
- gene:Solyc02g070440.3
- gene:Solyc02g081730.3
- gene:Solyc01g101040.3
- gene:Solyc04g081090.3
- gene:Solyc01g010750.4
- gene:Solyc10g078300.2
- gene:Solyc06g075160.3
- gene:Solyc11g039840.2
- gene:Solyc09g009540.4
- gene:Solyc01g100860.3
- gene:Solyc09g025250.4
- gene:Solyc02g083710.3
- gene:Solyc04g071070.2
- gene:Solyc01g089850.4
- gene:Solyc03g121730.3
- gene:Solyc01g099840.3
- gene:Solyc12g013810.2
- gene:Solyc11g027880.2
- gene:Solyc01g096570.3
- gene:Solyc06g082940.3
- gene:Solyc12g008730.3
- gene:Solyc09g076050.4
- gene:Solyc09g082320.3
- gene:Solyc07g008950.4
- gene:Solyc09g063130.3
- gene:Solyc01g073740.4
- gene:Solyc11g008670.2
- gene:Solyc09g009390.3
- gene:Solyc01g067900.3
- gene:Solyc11g068515.1
- gene:Solyc02g065400.3
- gene:Solyc07g065275.1
- gene:Solyc11g066060.3
- gene:Solyc01g103990.3
- gene:Solyc08g080940.3
- gene:Solyc10g086010.2
- gene:Solyc09g090720.3
- gene:Solyc06g009020.2
- gene:Solyc12g009250.3
- gene:Solyc08g013730.3
- gene:Solyc02g089080.2
- gene:Solyc05g012110.4
- gene:Solyc02g084440.4
- gene:Solyc11g069430.2
- gene:Solyc03g034220.3
- gene:Solyc02g078840.4
- gene:Solyc03g111840.3
- gene:Solyc04g076060.3
- gene:Solyc04g074230.3
- gene:Solyc06g051400.3
- gene:Solyc06g084210.3
- gene:Solyc12g055760.2
- gene:Solyc09g007920.4
- gene:Solyc01g014180.3
- gene:Solyc09g008155.1
- gene:Solyc02g063150.3
- gene:Solyc03g025910.3
- gene:Solyc04g076880.3
- gene:Solyc02g083320.3
- gene:Solyc08g014340.3
- gene:Solyc06g009630.1
- gene:Solyc06g068220.3
- gene:Solyc04g009410.3
- gene:Solyc05g008600.3
- gene:Solyc10g005330.3
- gene:Solyc07g043130.3
- gene:Solyc04g056560.4
- gene:Solyc05g014470.3
- gene:Solyc09g065910.3
- gene:Solyc04g080850.3
- gene:Solyc01g008370.3
- gene:Solyc04g080740.1
- gene:Solyc12g089110.1
- gene:Solyc01g100760.2
- gene:Solyc08g077440.3
- gene:Solyc11g008740.2
- gene:Solyc03g114060.3
- gene:Solyc04g014570.3
- gene:Solyc01g097330.3
- gene:Solyc05g053810.3
- gene:Solyc06g074250.3
- gene:Solyc08g062800.3
- gene:Solyc02g080630.4
- gene:Solyc05g052510.4
- gene:Solyc06g083620.3
- gene:Solyc07g005430.3
- gene:Solyc06g065840.3
- gene:Solyc11g069410.2
- gene:Solyc09g007850.3
- gene:Solyc08g005230.3
- gene:Solyc06g007510.3
- gene:Solyc01g109620.3
- gene:Solyc11g007020.2
- gene:Solyc05g053210.4
- gene:Solyc03g096940.4
- gene:Solyc01g105120.4
- gene:Solyc11g011470.2
- gene:Solyc08g076360.4
- gene:Solyc08g060970.4
- gene:Solyc10g083840.1
- gene:Solyc09g090570.2
- gene:Solyc03g005780.3
- gene:Solyc11g042930.2
- gene:Solyc04g015750.3
- gene:Solyc12g063050.3
- gene:Solyc05g007150.4
- gene:Solyc02g094130.3
- gene:Solyc07g063190.3
- gene:Solyc02g085950.4
- gene:Solyc09g005930.4
- gene:Solyc12g010060.2
- gene:Solyc12g099705.1
- gene:Solyc01g028810.3
- gene:Solyc08g076220.3
- gene:Solyc11g033288.1
- gene:Solyc11g069790.2
- gene:Solyc05g014980.4
- gene:Solyc01g094950.3
- gene:Solyc02g088700.4
- gene:Solyc08g006720.4
- gene:Solyc08g082430.4
- gene:Solyc10g081510.2
- gene:Solyc01g087560.3
- gene:Solyc06g060810.3
- gene:Solyc01g094200.4
- gene:Solyc04g080570.3
- gene:Solyc03g093360.3
- gene:Solyc01g098160.3
- gene:Solyc04g079970.3
- gene:Solyc01g111630.3
- gene:Solyc08g015690.4
- gene:Solyc01g087540.4
- gene:Solyc06g074490.1
- gene:Solyc01g049680.3
- gene:Solyc01g103370.3
- gene:Solyc08g079170.3
- gene:Solyc10g083290.4
- gene:Solyc08g077220.3
- gene:Solyc01g108890.3
- gene:Solyc03g031600.3
- gene:Solyc02g084360.3
- gene:Solyc08g082020.3
- gene:Solyc02g082760.3
- gene:Solyc09g098310.3
- gene:Solyc07g066310.3
- gene:Solyc01g096040.4
- gene:Solyc09g010930.4
- gene:Solyc11g044480.2
- gene:Solyc07g006790.3
- gene:Solyc02g090030.2
- gene:Solyc09g075010.3
- gene:Solyc09g065830.4
- gene:Solyc11g010230.2
- gene:Solyc10g008740.3
- gene:Solyc01g104170.3
- gene:Solyc04g011510.4
- gene:Solyc10g050440.2
- gene:Solyc04g077970.4
- gene:Solyc01g101240.4
- gene:Solyc02g024050.3
- gene:Solyc08g077480.4
